# SLC36A4
Organism: Homo sapiens
Protein name: Neutral amino acid uniporter 4

Ligands in cell-cell communication lists:
1. L-Tryptophan: listed by MEBOCOST; metabolite transporter